ERP4 (SGD:S000005542)
Organism: Saccharomyces cerevisiae S288C
Type: Gene Ontology causal activity model

Annotated activities:
- ERP4 acts in endoplasmic reticulum to Golgi vesicle-mediated transport [PMID 10359606]
- ERP4 has no recorded molecular function [GO_REF:0000015]
Other statements:
- ERP4 (located in endoplasmic reticulum) [PMID 26928762]
- ERP4 (located in membrane) [PMID 10359606]